Candidate Homo sapiens genes, from OCR of the figure and alias matching: PRC1, IL6, ATM, E2F1

Caption: Functional overview of ANRIL and pathways. Schematic of pathways associated with ANRIL. ANRIL is associated with proliferation and invasion by repression of p15, p16, p14, KLF2 and p21 via PRC1 and PRC2 complexes [,]. ANRIL is induced by activation of the NF-κB pathway, and forms a complex with transcription factor YY1 to exert transcriptional regulation on inflammatory genes IL6 and IL8 []. ANRIL is up-regulated by the transcription factor E2F1 in an ATM-dependent manner following DNA damage, and elevated levels of ANRIL suppress the expression of CDKN2A/B at late stages of the DNA damage response, allowing cells to return to normal at the completion of DNA repair []. Green lines indicate induction and red lines indicate suppression.
Paper: Multiple Isoforms of ANRIL in Melanoma Cells: Structural Complexity Suggests Variations in Processing. Debina Sarkar, et al. Int J Mol Sci. 2017 Jul;18(7):1378. PMC5535871, F5
Pathway figure: Functional overview of ANRIL and pathways
